Effects induced by Exe plus CBD in MCF-7aro cells
Cannabidiol as a Promising Adjuvant Therapy for Estrogen Receptor-Positive Breast Tumors: Unveiling Its Benefits with Aromatase Inhibitors. Cristina Ferreira Almeida, et al. Cancers (Basel). 2023 May;15(9). PMC10177097, F9

Schematic representation of the effects induced by Exe plus CBD in MCF-7aro cells. This combination compromises the binding of estrogens, produced by aromatase, to ERα, decreasing ERα protein levels and the transcription of some ERα-targeted genes, including EGR3. The reduction in EGR3 levels inhibits the activation of ERK1/2 signaling pathway, which prevents the inhibition of pro-caspase-8, that is converted to caspase-8, and, together with caspase-9, activates caspase-7, promoting apoptosis. Moreover, the effects of the combination on ERα modulate AR through an unknown crosstalk, contributing to the decreased EGR3 levels, avoiding the estrogen-like effect. Exe: Exemestane; CBD: cannabidiol; A: androstenedione; E: estrogens; ARO: aromatase; ER: estrogen receptor; AR: androgen receptor.

Automatic matches of the figure's words to Homo sapiens gene names (unchecked): AR, EGR3, AREG, TFF1
